Possible Homo sapiens genes, matched automatically to the figure's text: CD19, MTOR, BCR, SYK, LYN, STAT3, CDC25A, CDK6, CDK4, CCND1

Caption: The signal transduction pathway that DCZ0014 induced in cell apoptosis of DLBCL cells.
Paper: DCZ0014, a novel compound in the therapy of diffuse large B-cell lymphoma via the B cell receptor signaling pathway. Shuaikang Chang, et al. Neoplasia. 2022 Jan;24(1):50-61. PMC8660704, F7
Pathway figure: DCZ0014, a novel compound in the therapy of diffuse large B-cell lymphoma via the B cell receptor signaling pathway
